A compound

Properties:
* Formula: C8H17NO2S
* Exact mass: 191.0980
* Mol weight: 191.29

Reactions:
* 2-Oxo-7-methylthioheptanoic acid + L-Amino acid <=> this compound + 2-Oxo acid (R08630, EC 2.6.1.-)
* this compound + 2 [Reduced NADPH---hemoprotein reductase] + 2 Oxygen <=> 6-Methylthiohexanaldoxime + 2 [Oxidized NADPH---hemoprotein reductase] + CO2 + 3 H2O (R08672, EC 1.14.14.42)

Pathways:
* 2-Oxocarboxylic acid metabolism (map01210)

Classification:
* Lipids > FA  Fatty acyls > FA01 Fatty Acids and Conjugates > FA0110 Amino fatty acids

Name of this compound: Trihomomethionine
KEGG compound C17221
Also called: L-Trihomomethionine; 2-Amino-7-(methylsulfanyl)heptanoic acid

Cross-references:
* PubChem: 96023629
* NIKKAJI: J1.570.413F
